MNXR181367: alcohol dehydrogenase [NAD(P)+]

Reaction: (1R,5S)-carveol + NADP(+) = decanal + NADPH
Not balanced or not checked.
Compounds:
- (1R,5S)-carveol (MNXM1371223; chebi:15388), C10H16O, charge 0, SMILES C=C(C)[C@H]1CC=C(C)[C@H](O)C1
- NADP(+) (MNXM5; chebi:58349), C21H25N7O17P3, charge -3, SMILES NC(=O)C1=CC=C[N+]([C@@H]2O[C@H](COP(=O)([O-])OP(=O)([O-])OC[C@H]3O[C@@H](N4C=NC5=C4N=CN=C5N)[C@H](OP(=O)([O-])[O-])[C@@H]3O)[C@@H](O)[C@H]2O)=C1
- decanal (MNXM7260; chebi:31457), C10H20O, charge 0, SMILES CCCCCCCCCC=O
- NADPH (MNXM738702; chebi:57783), C21H26N7O17P3, charge -4, SMILES NC(=O)C1=CN([C@@H]2O[C@H](COP(=O)([O-])OP(=O)([O-])OC[C@H]3O[C@@H](N4C=NC5=C4N=CN=C5N)[C@H](OP(=O)([O-])[O-])[C@@H]3O)[C@@H](O)[C@H]2O)C=CC1
EC numbers: 1.1.1.71 (alcohol dehydrogenase [NAD(P)(+)])

The same reaction in each source database:
- ModelSEED rxn36032 (alcohol dehydrogenase [NAD(P)+]; ALCOHOL-DEHYDROGENASE-NADP+-RXN.c.metaexp.CPD-260_CPD-8490_NADP_NADPH; alcohol dehydrogenase [NAD(P)]; alcohol:NAD(P)+ oxidoreductase; aldehyde reductase (NADPH/NADH); retinal reductase): NADP + 5 H+ + (+)-trans-Carveol = NADPH + Decanal
